Relations of Homo sapiens SLC35D2 in HumanCyc, through Pathway Commons
The pairs below are inferred automatically from reactions and complexes. Any citations are for those, not for the pair itself.

SLC35D2 catalyses a step that precedes the step catalysed by ALG13; ALG5 [PMID 1730575, 3093474, 8280060, 10359825, 10393322, 15082721 and 2 more]; B3GNT2 [PMID 9405606, 9417100, 9892646, 10393322, 10747980, 11042166 and 12 more]; B3GNT5 [PMID 9417100, 10393322, 11042166, 11283017, 11821425, 15082721 and 6 more]; DPAGT1 [PMID 15082721, 15607426]; GALE [PMID 1730575, 3093474, 10393322, 11117433, 15082721, 15175331 and 2 more]; GALT; GCNT2 [PMID 8449405, 11739194]; GCNT3 [PMID 1329093, 9915862, 9988682, 10393322, 10753916, 15082721 and 2 more]; GNE [PMID 10330343, 10431835, 15082721, 15607426]; GYG1 [PMID 1730575, 3093474, 8325847, 8602861, 9857012, 10393322 and 4 more]; GYG2 [PMID 1730575, 3093474, 8602861, 9857012, 10393322, 15082721 and 3 more]; HAS1; HAS2 [PMID 8651928, 8798477, 8798544, 9083017, 12512858, 15082721 and 1 more]; HAS3 [PMID 8651928, 8798477, 8798544, 9083017, 12512858, 15082721 and 1 more]; OGT [PMID 2137449]; PIGA [PMID 7680492, 8193350, 8407896, 8806613, 9325057, 9463366 and 7 more]; PIGC [PMID 7680492, 8193350, 8407896, 8806613, 9325057, 9463366 and 7 more]; PIGH [PMID 7680492, 8193350, 8407896, 8806613, 9325057, 9463366 and 7 more]; PIGP [PMID 7680492, 8193350, 8407896, 8806613, 9325057, 9463366 and 7 more]; PIGQ [PMID 7680492, 8193350, 8407896, 8806613, 9325057, 9463366 and 7 more]; PIGY; UGCG [PMID 8643456, 14662772, 15082721, 15607426, 15799713, 23290777]; UGDH [PMID 1730575, 3093474, 9296457, 9737970, 10393322, 15082721 and 2 more].
SLC35D2 controls transport of the chemical UDP-N-acetyl-alpha-D-glucosamine(2-) [PMID 10393322, 15082721, 15607426]; UDP-alpha-D-glucose(2-).